SCF(COI1) ubiquitin ligase complex, variant CUL2-RBX1A-ASK19
Organism: Arabidopsis thaliana
Complex Portal accession: CPX-1489
Also called: Cullin-RING ubiquitin Ligase 1 complex; Cullin-Really Interesting New Gene E3 Ligase 1; Cullin-RING E3 ubiquitin ligase 1; SCF-COI1 ubiquitin-ligase complex; CRL1 complex; Cullin-RING Ligase 1 complex
Assembly: Heterotetramer

SCF(COI1) is a member of the SCF (Skp1-Cullin-F-box) E3 ubiquitin ligase family, which catalyse the last step of ubiquitination cascade, promoting transfer of ubiquitin from an E2 enzyme to form a covalent bond with a substrate lysine. It perceives jasmonate signal and degrades Jasmonate ZIM Domain (JAZ) proteins, which repress the transcription factor MYC2 (Q39204) that binds to cis-acting elements of jasmonate response genes.

Properties: CUL2 is rigid and elongated and functions as a scaffold in the complex. ASK19 binds to the N-terminal Cullin repeat region 1 of CUL2 (CR1) and acts as an adapter recruiting the F-box protein COI1 which binds jasmonate and the substrate JAZ proteins. RBX1A binds to the C-terminal cullin-homology domain of CUL2 (CH) and recruits the E2 enzyme. N-terminal tri-helical F-box motif of COI1 binds to ASK19 via its C-terminal horseshoe-shaped solenoid domain formed by 18 tandem leucine-rich repeats (LRR). The top surface of the COI1 LRR domain has three long intra-repeat loops (loop-2, loop-12 and loop-14) that are involved in hormone and polypeptide substrate binding. The short Glu200-Val220 sequence of JAZ family protein TIFY10A (Q9LMA8) functions as the JAZ1 degron. Inositol pentakisphosphate functions as a cofactor of COI1 and potentiates jasmonate perception by the complex.

Gene Ontology: jasmonic acid mediated signaling pathway (GO:0009867); response to jasmonic acid (GO:0009753); SCF ubiquitin ligase complex (GO:0019005)

Components:
- jasmonates (CHEBI:24937), 1 copy
- zinc(2+) (CHEBI:29105), 3 copies
- COI1 (Coronatine-insensitive protein 1, UniProt O04197), 1 copy
- ASK19 (SKP1-like protein 19, UniProt O81058), 1 copy
- RBX1A (RING-box protein 1a, UniProt Q940X7), 1 copy
- CUL2 (Cullin-2, UniProt Q9SRZ0), 1 copy

EC: 2.3.2.27
Evidence: biological system reconstruction evidence based on inference from background scientific knowledge used in manual assertion (ECO:0005547)
References: PMID 21554755, PMID 20927106